APH1A (Homo sapiens): relations recorded in Comparative Toxicogenomics Database

APH1A is affected by (+)-catechin [PMID 24763279]; Arsenic [PMID 25304211]; acrylamide [PMID 28959563, 30807115, 32763439]; bisphenol A [PMID 29275510]; cannabidiol [PMID 28025562]; doxorubicin [PMID 29803840]; enzalutamide [PMID 30940724]; hydrogen peroxide [PMID 21179406]; lead(0) [PMID 19921347]; sunitinib [PMID 31533062]; testosterone [PMID 33359661]; zoledronic acid [PMID 20977926].